Pentose phosphate pathway in Clostridium botulinum (strain Loch Maree / Type A3)

Class: Carbohydrate degradation

Sub-pathway: D-glyceraldehyde 3-phosphate and beta-D-fructose 6-phosphate from D-ribose 5-phosphate and D-xylulose 5-phosphate (non-oxidative stage)
Step 2 of 3: Transaldolase, gene tal (CLK_0735), UniProt B1L010, EC 2.2.1.2
  D-sedoheptulose 7-phosphate + D-glyceraldehyde 3-phosphate = D-erythrose 4-phosphate + beta-D-fructose 6-phosphate [RHEA:17053]
  Location: Cytoplasm
  Evidence for the pathway: by sequence model
